Functions of experimentally verified target genes of miR-17-92 were analyzed by GeneMANIA using genetic interactions, pathway, and physical interaction parameters
An E2F1/MiR-17-92 Negative Feedback Loop mediates proliferation of Mouse Palatal Mesenchymal Cells. Ling Li, et al. Sci Rep. 2017;7:5148. PMC5506009, Figure 1

The functions of experimentally verified target genes of miR-17-92 were analyzed by GeneMANIA using genetic interactions, pathway, and physical interaction parameters. The network shows the most outstanding function of these target genes is cell cycle regulation.

Text mining of the figure suggests these Homo sapiens genes: TSC22D3, MAP3K12, FBXO31, CCL1, RBL2, MYC, CPEB2, PTPRO, CCND2, ZNFX1, GPR137B, SOCS1, KIT, BMPR2, KLF2, CDKN1A, ITGB8, NRAS, VEGFA, CCND1, KDR, E2F3, F3, CASP8, KAT2B, STAT3, BCL2, TNFSF12, THBS1, HSF2, NPAT, APP, IRF2, TGFBR2, BCL2L11, ARIH2, YES1, E2F2, ATM, CDH1, RB1, BNIP2, JAK1, DNAJC27, PTEN, MEF2D, HIPK3, FGFR2, PKD2, ESR2, SELE, MYLIP, ZBTB7A
